Secondary metabolite biosynthesis in Anomoporia bombycina (Polyporus bombycinus)

Class: Secondary metabolite biosynthesis

Member: Methyltransferase/ribosomally synthesized type III borosin cyclic peptide precursor aboMAa, UniProt P9WEN4, EC 2.1.1.-
  Function: Fusion protein of the methyltransferase aboM and a type III borosin core peptide; part of the gene cluster that mediates the biosynthesis of a type III borosin, a highly methylated cyclic peptide with potent biological activities (PubMed:31117659). Type III borosins derive from the C-terminus of the fusion protein, and it is the same protein that methylates its own C-terminus using S-adenosyl methionine (SAM) (PubMed:31117659). The C-terminus is subsequently cleaved off and macrocyclized by a prolyloligopeptidase to give the final product (By similarity).
  Evidence for the pathway: curator inference (PMID:31117659)
